MNXR204628: reaction in the MetaNetX namespace

Reaction: Donepezil Metabolite M12 [side 1] = Donepezil Metabolite M12 [side 2]
Mass and charge balanced. Transport between compartments.
Compounds:
- Donepezil Metabolite M12 (MNXM1560598; vmhM:dnpz_m12), C29H35NO9, charge 0, SMILES COC1=C(O[C@@H]2O[C@H](C(=O)O)[C@@H](O)[C@H](O)[C@H]2O)C=C2CC(CC3CCN(CC4=CC=CC=C4)CC3)C(=O)C2=C1

The same reaction in each source database:
- VMH DNPZ_M12t: Donepezil Metabolite M12 [extracellular] => Donepezil Metabolite M12 [cytosol]
- VMH DNPZ_M12tex: Donepezil Metabolite M12 [extracellular] => Donepezil Metabolite M12 [periplasm]
